aloxistatin
Chlorocebus aethiops, Comparative Toxicogenomics Database, MeSH C108192

Effects on cell and tissue processes:
- [aloxistatin results in decreased viral entry into host cell] which results in decreased viral life cycle, in Vero Cells (PMID 32878932)
